MNXR175891: double-stranded uracil-DNA glycosylase

Reaction: a DNA containing a mismatch + H2O = Uracil + DNA-containing-abasic-Sites
Not balanced or not checked.
Compounds:
- a DNA containing a mismatch (MNXM11424; metacycM:DNA-with-mismatch)
- H2O (WATER; mnx:WATER), H2O, charge 0, SMILES [H]O[H]
- Uracil (MNXM1368457; seedM:cpd00092), C4H4N2O2, charge 0, SMILES O=C1CC=NC(=O)N1
- DNA-containing-abasic-Sites (MNXM738921; seedM:cpd26908), C15H22O20P4*4, charge -4, SMILES [*]OP(=O)([O-])OC[C@H]1O[C@@H]([*])C[C@@H]1OP(=O)([O-])OC[C@H]1O[C@@H](O)C[C@@H]1OP(=O)([O-])OC[C@H]1O[C@@H]([*])C[C@@H]1OP(=O)([O-])O[*]
EC numbers: 3.2.2.28 (double-stranded uracil-DNA glycosylase)

The same reaction in each source database:
- ModelSEED rxn21350 (double-stranded uracil-DNA glycosylase; Dug; G:T/U mismatch-specific DNA glycosylase; Mug; RXN-11048.c; UDG (ambiguous); UdgB (ambiguous); double-strand uracil-DNA glycosylase; double-stranded DNA specific UDG; dsDNA specific UDG; dsUDG; uracil-double-stranded DNA deoxyribohydrolase (uracil-releasing)): H2O + DNA-with-mismatch = Uracil + DNA-containing-abasic-Sites
